lactose degradation III (MetaCyc pathway; reactions matched in BKMS-react)

1. lactose + H2O = D-galactose + D-glucose
   enzyme: lactase (EC 3.2.1.108) [Homo sapiens LCT]; beta-glucosidase (EC 3.2.1.21) [Homo sapiens GBA3; Escherichia coli K-12 bglX; Arabidopsis thaliana BGLU1, BGLU2, BGLU3, BGLU4, BGLU5, BGLU6, BGLU7, BGLU8, BGLU9, BGLU10, BGLU11, BGLU12]; alpha-galactosidase (EC 3.2.1.22) [Homo sapiens GLA, MYORG; Mus musculus Gla, Myorg; Escherichia coli K-12 melA; Arabidopsis thaliana AGAL1, AGAL2, AGAL3; Bacillus subtilis subsp. subtilis str. 168 melA]; beta-galactosidase (EC 3.2.1.23) [Homo sapiens GLB1, GLB1L, GLB1L2, GLB1L3; Mus musculus Glb1, Glb1l, Glb1l2, Glb1l3; Escherichia coli K-12 ebgA, lacZ; Arabidopsis thaliana BGAL10, BGAL11, BGAL12, BGAL13, BGAL14, BGAL15, BGAL16, BGAL17, BGAL1, BGAL2, BGAL3, BGAL4; Bacillus subtilis subsp. subtilis str. 168 yesZ, ganA]; beta-D-fucosidase (EC 3.2.1.38); glycosylceramidase (EC 3.2.1.62) [Homo sapiens LCT]; 6-phospho-beta-galactosidase (EC 3.2.1.85); Sulfolobus solfataricus beta-glycosidase (EC 3.2.1.B26); Pyrococcus furiosus beta-glycosidase (EC 3.2.1.B28); Sulfolobus shibatae beta-glycosidase (EC 3.2.1.B33); Sulfolobus acidocaldarius beta-glycosidase (EC 3.2.1.B34); phloretin hydrolase (EC 3.7.1.4)
   note: natural substrates
   ids: KEGG R01100,R01678,R06098,R06114; MetaCyc BETAGALACTOSID-RXN; SABIO-RK 46,9724; BRENDA BR29501,BS140055,BS373672,BS373673,BS452758
Gene names in square brackets are Swiss-Prot proteins with that EC number.